Cct2 (MGI:MGI:107186)
Organism: Mus musculus
Type: Gene Ontology causal activity model

Annotated activities:
- Cct2 acts causally upstream of or within chaperone-mediated protein complex assembly [sequence orthology: GO_REF:0000008]
- Cct2 acts causally upstream of or within binding of sperm to zona pellucida [direct assay: PMID 21880732]
Other statements:
- Cct2 (located in cell body (part of sperm)) [direct assay: PMID 21880732]
- Cct2 (part of chaperonin-containing T-complex) [direct assay: PMID 7953530]
- Cct2 (part of zona pellucida receptor complex) [direct assay: PMID 21880732]